Pathway figure: Biosynthesis of pyruvate and its end products in “amitochondriate” protozoan parasites
Paper: Current Therapeutics, Their Problems, and Sulfur-Containing-Amino-Acid Metabolism as a Novel Target against Infections by “Amitochondriate” Protozoan Parasites. Vahab Ali, et al. Clin Microbiol Rev. 2007 Jan;20(1):164-187. PMC1797636, F1

Caption: Biosynthesis of pyruvate and its end products in “amitochondriate” protozoan parasites. (a) Synthesis of pyruvate from phosphoenolpyruvate in G. intestinalis, E. histolytica, and T. vaginalis. CPT, carboxyphosphotransferase; MDH, malate dehydrogenase (oxaloacetate to malate); ME, malic enzyme (decarboxylating, malate to pyruvate); Pi, inorganic phosphate; PPi, inorganic pyrophosphate. Solid arrows indicate a pathway that is optional in all three protists, while a pathway that generally plays a major role in the conversion of PEP to pyruvate is represented by dotted arrows for E. histolytica and G. intestinalis and by dashed arrows for T. vaginalis. (b) Metabolic pathways from pyruvate to its end products under anaerobic, microaerophilic, or aerobic conditions in E. histolytica and G. intestinalis. AT, alanine aminotransferase; GDH, glutamate dehydrogenase; KOR, 2-keto acid oxidoreductase; NO, NADH oxidase; ACS, acetyl-CoA synthase; ADHE, acetaldehyde/alcohol dehydrogenase (NAD dependent); ADH, alcohol dehydrogenase (NADP dependent); NPR, nitroperoxiredoxin or ferredoxin nitroreductase; Fd-ox, oxidized ferredoxin; Fd-rd, reduced ferredoxin. Acetate is the major product under aerobic conditions, while ethanol or alanine is preferentially produced under microaerophilic or strict anaerobic conditions, respectively. Note that ADHE is a fusion protein of acetaldehyde dehydrogenase and alcohol dehydrogenase. #, enzymes demonstrated only in G. intestinalis.
